Automatic matches of the figure's words to Homo sapiens gene names (unchecked): CAV1, PIK3C3, MTOR

Caption: Cav-1 mediates protein membrane targeting and regulates cellular metabolism. When cells are subjected to harmful external stimuli (such as high glucose and oxidative stress), the transcription levels of CAV1 increase, which promotes the formation of caveolae on the cell membrane. The expressed Cav-1 can then recruit receptors such as IGF-IR, glucose transporter, and LOX-1 to caveolae and bind there to Cav-1 and subsequently regulate glucose or lipid metabolism by mediating specific receptor signals. In addition, under high glucose conditions, blocking autophagy induced by the AMPK-MTOR-PIK3C3 pathway reduces the degradation of Cav-1 by autophagy, resulting in increased expression of cavin and Cav-1. The high expression of Cav-1 recruits LC3B and binds together to inhibit the formation of autophagosomes, further inhibiting autophagic degradation of Cav-1 and leading to an increase in the formation of caveolae, which eventually mediates increased endocytosis of low-density apolipoprotein.
Paper: Caveolin-1 Regulates Cellular Metabolism: A Potential Therapeutic Target in Kidney Disease. Shilu Luo, et al. Front Pharmacol. 2021;12:768100. PMC8703113, F3
Pathway figure: Caveolin-1 Regulates Cellular Metabolism: A Potential Therapeutic Target in Kidney Disease
